Pathway figure: Functions of the Ddx family in the development, differentiation, and homeostasis of oligodendrocytes
Paper: Diverse functions of DEAD‐box proteins in oligodendrocyte development, differentiation, and homeostasis. Norihisa Bizen, et al. J Neurochem. 2024 Oct 07;169(1). PMC11658190, F2
Candidate Homo sapiens genes, from OCR of the figure and alias matching: DDX20, MDM2, DDX54, MBP, DDX5

Caption: Functions of the Ddx family in the development, differentiation, and homeostasis of oligodendrocytes. This figure summarizes the roles of the Ddx family in the development, differentiation, and homeostasis of oligodendrocytes. Ddx5 regulates the total amount of MBP protein by modulating translation during oligodendrocyte differentiation and maturation. Concurrently, it adjusts the ratio of MBP variants by inhibiting the production of exon2‐containing MBP isoforms through the control of MBP splicing. Ddx20 contributes to the survival of neural stem/progenitor cells (NSPCs) and oligodendrocyte progenitor cells (OPCs) by stabilizing the assembly of snRNPs through the SMN complex and suppressing the p53 pathway via Mdm2 splicing control. Additionally, Ddx20 is involved in the maintenance of myelin‐related gene expression, the splicing control of some myelin‐related genes, and induction of the ERK/MAPK signaling pathway, promoting myelin formation and contributing to the survival of oligodendrocytes. Ddx54 is involved in the correct migration of OPCs produced from NSPCs and in maintaining adult myelin structures. Ddx54 binds to the MBP protein to regulate its intracellular localization and interacts with MBP mRNA to control the production of specific exon2‐containing MBP splicing variants
